A biochemical reaction

Equation:
(R)-Ipsdienol + NAD+ <=> Ipsdienone + NADH + H+

Compounds:
* NAD+ (C00003, C21H28N7O14P2)
* NADH (C00004, C21H29N7O14P2)
* H+ (C00080, H)
* (R)-Ipsdienol (C20943, C10H16O)
* Ipsdienone (C20944, C10H14O)

Substrate-product pairs:
* NAD+ / NADH (RC00001)
* (R)-Ipsdienol / Ipsdienone (RC00241)

Pathways:
* Monoterpenoid biosynthesis (map00902)
* Biosynthesis of secondary metabolites (map01110)

The reaction described above: (R)-ipsdienol:NAD+ oxidoreductase
KEGG reaction R10918

Enzymes:
* ipsdienol dehydrogenase (EC 1.1.1.386)

Orthologs:
* ipsdienol dehydrogenase (IDOLDH, K20142)

Comment:
* NADP+ (see R10919)

Cross-references:
* RHEA: 45123
